# amiloride-sensitive sodium channel subunit alpha
KEGG ortholog K04824
Symbol: SCNN1A, ENACA

Pathways:
Taste transduction (map04742)
Aldosterone-regulated sodium reabsorption (map04960)

Diseases:
Liddle syndrome (H00242)
Renal tubular acidosis type 4 (H00243)
Bronchiectasis with or without elevated sweat chloride (H00892)
High blood pressure (H01633)
Renal tubular acidosis (H02310)

Functional classification:
KEGG Orthology (KO) > Brite Hierarchies > Protein families: signaling and cellular processes > Ion channels
Ion channels > Ligand-gated channels > Epithelial sodium channel (ENaC)

Genes in model organisms:
Homo sapiens (human): SCNN1A
Mus musculus (house mouse): Scnn1a
Rattus norvegicus (rat): Scnn1a

Cross-references:
GO: 0015280
TC: 1.A.6.1.1

References:
McDonald FJ et al. Cloning, expression, and tissue distribution of a human amiloride-sensitive Na+ channel. Am J Physiol 266:L728-34 (1994) PMID:8023962
